Fam20c (MGI:MGI:2136853)
Organism: Mus musculus
Type: Gene Ontology causal activity model

Annotated activities:
- Fam20c has calcium ion binding [PMID 17369251]
- Fam20c acts causally upstream of or within positive regulation of osteoblast differentiation [PMID 22615579]
- Fam20c acts causally upstream of or within skeletal system development [PMID 22615579]
- Fam20c acts causally upstream of or within regulation of fibroblast growth factor receptor signaling pathway [PMID 22615579]
- Fam20c acts causally upstream of or within dentinogenesis [PMID 22732358]
- Fam20c acts causally upstream of or within regulation of phosphorus metabolic process [PMID 22615579]
- Fam20c acts causally upstream of or within positive regulation of bone mineralization [PMID 22615579]
- Fam20c acts causally upstream of or within enamel mineralization [PMID 22732358]
- Fam20c acts causally upstream of or within odontoblast differentiation [PMID 17369251]
- Fam20c acts causally upstream of or within osteoclast maturation [PMID 22615579]
Other statements:
- Fam20c (located in extracellular region) [PMID 17369251]